EC 4.2.2.2: pectate lyase (BRENDA) (part 3 of 9)
Reaction: Eliminative cleavage of (1->4)-alpha-D-galacturonan to give oligosaccharides with 4-deoxy-alpha-D-galact-4-enuronosyl groups at their non-reducing ends

Protein in Bacillus pumilus: studied in [Klu-Santner 2006, Basu 2008, Basu 2009a, Basu 2009b, Payasi 2009, Ouattara 2011, Liang 2015]; D8X181 (isolated from fermenting cocoa beans) [Ouattara 2010]; pelB (B2ZFM0) (gene pelB) [Basu 2011]
Substrates and products in Bacillus pumilus: esterified pectin -> unsaturated tetragalacturonic acid (affinity shows a maximum for intermediate esterified pectins and decreases over a value of 50% of esterification. The best substrate is 29.5% methylated pectin) [Klu-Santner 2006]; polygalacturonate -> unsaturated tetragalacturonic acid (the enzyme cleaves polygalacturonic acid via a beta-elimination mechanism) [Klu-Santner 2006]; polygalacturonic acid -> ? [Basu 2008, Basu 2009a]; polygalacturonate -> unsaturated oligogalacturonides [Basu 2009b, Liang 2015]; citrus pectin -> unsaturated tetragalacturonate [Payasi 2009]; polygalacturonate -> unsaturated tetragalacturonate (pectate lyase cleaves the alpha-1,4 glycosidic bonds of polygalacturonate via a beta-elimination reaction) [Payasi 2009]; substrates are 45% methylated pectin or polygalacturonate [Ouattara 2010]; polygalacturonic acid -> ? (Arg235 is an essential catalytic residue) [Basu 2011]
Metals and ions in Bacillus pumilus: enzyme does not require Ca2+ [Klu-Santner 2006]; Ca2+ (enhances activity) [Basu 2008]; Mg2+ (slightly enhances enzyme activity) [Basu 2008]; Mn2+ (enhances activity) [Basu 2008]; no requirement of Ca2+ [Payasi 2009]; Ba2+ (activates 181% at 0.2 mM) [Ouattara 2010]; Ca2+ (activates 208% at 0.2 mM) [Ouattara 2010]; Cu2+ (activates 193% at 0.2 mM) [Ouattara 2010]; Fe2+ (activates 213% at 0.2 mM) [Ouattara 2010]; Fe2+ (activates 231% at 0.2 mM) [Ouattara 2010]; Mg2+ (activates 190% at 0.2 mM) [Ouattara 2010]; Mn2+ (activates 136% at 0.2 mM) [Ouattara 2010]; Ni2+ (activates 191% at 0.2 mM) [Ouattara 2010]; Se2+ (activates 158% at 0.2 mM) [Ouattara 2010]; Zn2+ (activates 132% at 0.2 mM) [Ouattara 2010]; Ca2+ (activates) [Basu 2011]
Inhibitors (-) in Bacillus pumilus: Co2+ (0.38 mM, 50% inhibition) [Klu-Santner 2006]; EDTA (0.09 mM, 50% inhibition) [Klu-Santner 2006]; Zn2+ (2.8 mM, 50% inhibition) [Klu-Santner 2006]; EDTA [Basu 2008]; Ni2+ [Basu 2008]; Zn2+ [Basu 2008]; calcium-alginate (calcium-alginate concentration levels higher or lower 38.5 units/ml result in reduced enzyme activity) [Basu 2009b]; Co2+ (strong inhibition) [Payasi 2009]; EDTA (strong inhibition) [Payasi 2009]
KM in Bacillus pumilus: KM-value for polygalacturonate is 0.24 g/l, at pH 7.8, 50°C. KM-value is 0.24 g/l for not esterified pectin, 0.36 g/l for pectin with 5.3% esterification, 0.35 g/l for pectin with 29.5% esterification, 1.34 g/l for pectin with 51.4% esterification [Klu-Santner 2006]; values of Km (polygalacturonic acid) is 0.44 mg/ml [Basu 2008]
Specific activity in Bacillus pumilus: 93 U/ml and weight of the ramie fibre of 1 g, pH 8.5, 37°C [Basu 2011]; 2893 µmol/min/mg (purified recombinant wild-type enzyme, pH 8.5, 60°C) [Basu 2011]; 130.9 µmol/min/mg (wild-type, pH 10, 60°C) [Liang 2015]; 144.4 µmol/min/mg (mutant R227W, pH 10, 60°C) [Liang 2015]; 185.9 µmol/min/mg (mutant R227W/S145C/T50T, pH 10, 60°C) [Liang 2015]; 326.8 µmol/min/mg (mutant R227W/T206A/T222T, pH 10, 60°C) [Liang 2015]; 438.7 µmol/min/mg (mutant R227W/S145C/T206A, pH 10, 60°C) [Liang 2015]
Function in Bacillus pumilus: implication of Bacillus sp. in the production of pectinolytic enzymes during cocoa fermentation [Ouattara 2011]
Expression in Bacillus pumilus: up-regulated (the production of enzyme increases significantly with increasing calcium-alginate concentration and reaches a maximum enzyme yield of 38.5 units/ml at 18 g/l) [Basu 2009b]
Localisation in Bacillus pumilus: extracellular [Klu-Santner 2006, Basu 2008]
Source tissue in Bacillus pumilus: pectate lyase production in Bacilli studied is modulated by the growth phase and by the carbon source present in the medium, high level expression in Bacillus pumilus [Ouattara 2011]
Variants in Bacillus pumilus: R235A (site-directed mutagenesis, inactive catalytic residue mutant) [Basu 2011]; R227W (increase in expression and specific activity, no increase in thermostability) [Liang 2015]; R227W/S145C/T206A (increase in specific activity and thermostability) [Liang 2015]; R227W/S145C/T50T (increase in specific activity and thermostability) [Liang 2015]; R227W/T206A/T222T (increase in specific activity and thermostability) [Liang 2015]
Subunits in Bacillus pumilus: x * 37300, SDS-PAGE [Klu-Santner 2006]; x * 37556, sequence calculation [Basu 2011]
Molecular weight in Bacillus pumilus: 37300 Da (x * 37300, SDS-PAGE) [Klu-Santner 2006]; 35000 Da (SDS-PAGE) [Basu 2008]; 37300 Da (SDS-PAGE) [Payasi 2009]; 37556 Da (x * 37556, sequence calculation) [Basu 2011]
pH optimum in Bacillus pumilus: 8.5 [Klu-Santner 2006, Basu 2008, Payasi 2009, Basu 2011]; 8.5 (assay at) [Basu 2009a]; 7.5 [Ouattara 2010]
pH range in Bacillus pumilus: 3-10.5 (activity range) [Ouattara 2010]; 3-11 [Basu 2011]
Temperature optimum in Bacillus pumilus: 70 °C [Klu-Santner 2006, Payasi 2009]; 75 °C [Basu 2008]; 75 °C (assay at) [Basu 2009a]; 37 °C (assay at) [Ouattara 2010]; 60 °C [Basu 2011]
Temperature range in Bacillus pumilus: 30-70 °C (activity range) [Ouattara 2010]; 30-100 °C (activity range) [Basu 2011]
pI in Bacillus pumilus: 8.5 (2D PAGE, pH-range 3-10) [Klu-Santner 2006]; 8.5 (isoelectric focusing) [Payasi 2009]; 9.23 (sequence calculation) [Basu 2011]; 10.5 (isoelectric focusing) [Ouattara 2011]
pH stability in Bacillus pumilus: 3-10 (pH ranging from 3.0 to 10.0 does not significantly influence the stability of the enzyme, but the enzyme seems to be more stable at its optimum pH) [Ouattara 2010]
Thermal stability in Bacillus pumilus: 30 °C (half-life: more than 75 h) [Klu-Santner 2006]; 80 °C (half-life at pH 8.0 and 7.0 is 1.2 min, half-life at pH 9.0 is 0.8 min) [Klu-Santner 2006]; 70 °C (beyond 70°C, enzyme activity is severely inhibited. The half-life is 6.93 min at 70°C as compared to 31 min at 40°C) [Basu 2008]; 50 °C (half-live of inactivation is 2.7 min for wild-type, 3.1 min for mutant R227W, 6.9 min for mutant R227W/S145C/T50T, 190.5 min for mutant R227W/T206A/T222T, 800.3 min for mutant R227W/S145C/T206A) [Liang 2015]
Cloning in Bacillus pumilus: DNA and amino acid sequence determnination and analysis [Ouattara 2010]; gene pelB, DNA and amino acid sequence determination and analysis, expression of wild-type and mutant enzymes in Escherichia coli strain BL21(DE3) plysS [Basu 2011]; expression in Escherichia coli [Liang 2015]
Purification in Bacillus pumilus: an extracellular pectate lyase is purified from the culture filtrate of a newly isolated Bacillus pumilus DKS1 grown in pectin containing medium using ion-exchange and gel filtration chromatography [Basu 2008]; native Pel-22 from supernatant by ammonium sulfate fractionation and cation exchange chromatography [Ouattara 2010]; recombinant enzyme from Escherichia coli strain BL21(DE3) plysS 6.64fold by single step cation exchange chromatography to homogeneity [Basu 2011]
Application in Bacillus pumilus: biotechnology (the enzyme can be used for bioscouring of cotton) [Klu-Santner 2006]; biotechnology (a combined (enzymatic and chemical) process using a Bacillus pumilus strain (DKS1), isolated from the soil, is used to degum ramie bast fibres. Results indicate the process provides an economical and eco-friendly method for the small scale as well as large-scale degumming of decorticated ramie fibre. Results are of importance for the textile as well as paper industry) [Basu 2009a]; industry (the thermoactive pectate lyase from strain DKS1 of Bacillus pumilus has a potential use for degumming ramie fiber, the purified pectate lyase causes a weight loss of the ramie fibre of 25%. Arg235 is an essential catalytic residue to degumming ramie fibre) [Basu 2011]
Names used in Bacillus pumilus: pectate lyase [Basu 2008, Basu 2009a]; PelA [Payasi 2009]; Pel-22 [Ouattara 2010]; DKS1 pectate lyase [Basu 2011]; the enzyme belongs to the polysaccharide family 1 [Basu 2011]

Protein in Paenibacillus polymyxa: studied in [Nagel 1961]; pel9A (E3E7F9) [Yuan 2019]; E3EEN8 [Zhao 2018]
Substrates and products in Paenibacillus polymyxa: no activity with digalacturonic acid [Nagel 1961]; reduced tetragalacturonic acid -> galacturonic acid + reduced trigalacturonic acid [Nagel 1961]; tetragalacturonic acid -> altered trigalacturonic acid + digalacturonic acid + altered digalacturionic acid + D-galacturonic acid (product: only trace amounts of digalacturonic acid) [Nagel 1961]; trigalacturonic acid -> altered digalacturonic acid + galacturonic acid [Nagel 1961]; citrus pectin -> ? (substrate preference for homogalacturonan type pectins vis-à-vis rhamnogalacturonan-I type pectins. The enzyme is active against water-soluble pectins isolated from different plants. PpPel9a shows higher activity on HG-type pectins compared with RG-I type pectins. Using HG-type pectins as substrate, PpPel9a is more active on de-esterified HG-type pectins than on esterified HG-type pectins. The molecular mass of citrus pectin (230200 Da) is reduced to 24000 Da upon degradation. The enzyme (PpPel9a) workes as an endo-pectate lyase, which acts primarily on the HG domain of citrus pectin) [Yuan 2019]; polygalacturonic acid -> ? [Yuan 2019]; pectin -> ? (the recombinant enzyme (PpPel10a) degrades citrus pectin, producing unsaturated mono- and oligogalacturonic acids. PpPel10a reduces the viscosity of polygalacturonate, and weight loss of ramie (Boehmeria nivea) fibers is observed after treatment with the enzyme alone (22.5%) or the enzyme in combination with alkali (26.3%)) [Zhao 2018]; polygalacturonate -> ? [Zhao 2018]
Metals and ions in Paenibacillus polymyxa: Ca2+ (PpPel9a activity is enhanced by addition of Ca2+. In the presence of 5 mM Ca2+, PpPel19a activity is increased by 166.5%) [Yuan 2019]; Al3+ (1 mM, enhances the enzyme activity by 1.19fold) [Zhao 2018]; Ca2+ (the presence of 2.5 mM Ca2+ enhances the enzyme activity by 1.98fold compared with that in the absence of added Ca2+) [Zhao 2018]; Mg2+ (1 mM, enhances the enzyme activity by 1.13fold) [Zhao 2018]; Zn2+ (1 mM, enhances the enzyme activity by 1.15fold) [Zhao 2018]
Activators (+) in Paenibacillus polymyxa: Tween-20 (5 mM, enhanced PpPel9a activity by 22.5%) [Yuan 2019]; Tween-20 (5 mM, enhances the enzyme activity by 1.22fold) [Zhao 2018]
Inhibitors (-) in Paenibacillus polymyxa: Co2+ (5 mM, 48.6% inhibition) [Yuan 2019]; EDTA (5 mM, 36.9% inhibition) [Yuan 2019, Zhao 2018]; Fe2+ (5 mM, 45.5% inhibition) [Yuan 2019]; SDS (5 mM, 62.3% inhibition) [Yuan 2019, Zhao 2018]; Triton X-100 (5 mM, 95.7% inhibition) [Yuan 2019, Zhao 2018]; Tween-40 (5 mM, 48.6% inhibition) [Yuan 2019]; Tween-60 (5 mM, 60% inhibition) [Yuan 2019]; Tween-80 (5 mM, 98% inhibition) [Yuan 2019]; CoCl2 (5 mM, 48.6% inhibition) [Zhao 2018]; FeSO4 (5 mM, 5.5% inhibition) [Zhao 2018]; KCl (5 mM, 21% inhibition) [Zhao 2018]; NaCl (5 mM, 13.3% inhibition) [Zhao 2018]; ZnCl2 (5 mM, 22% inhibition) [Zhao 2018]
KM in Paenibacillus polymyxa: for polygalacturonic acid (KM: 0.18 g/l, 40°C pH 10.0) [Yuan 2019]; for citrus pectin (KM: 0.32 g/l, 40°C pH 10.0) [Yuan 2019]; for Polygalacturonate (Km: 0.12 g/l, pH 9.0, 50°C) [Zhao 2018]
kcat in Paenibacillus polymyxa: 202.3 s-1 for Polygalacturonate (pH 9.0, 50°C) [Zhao 2018]
Specific activity in Paenibacillus polymyxa: 107 µmol/min/mg (substrate: citris pectin, 40°C pH 10.0) [Yuan 2019]; 298.5 µmol/min/mg (substrate: polygalacturonic acid, 40°C pH 10.0) [Yuan 2019]; 289 µmol/min/mg (substrate: polygalacturonate, pH 9.0, 50°C) [Zhao 2018]
Localisation in Paenibacillus polymyxa: extracellular [Nagel 1961]
Subunits in Paenibacillus polymyxa: x * 45300, SDS-PAGE [Yuan 2019]; x * 45200, SDS-PAGE [Zhao 2018]
Molecular weight in Paenibacillus polymyxa: 45300 Da (SDS-PAGE) [Yuan 2019]; 45200 Da (SDS-PAGE) [Zhao 2018]; 45240 Da (calculated from sequence) [Zhao 2018]
pH optimum in Paenibacillus polymyxa: 10 [Yuan 2019]; 9 [Zhao 2018]
pH range in Paenibacillus polymyxa: 6-11 (pH 6.0: about 50% of maximal activity, pH 11.0: about 75% of maximal activity) [Yuan 2019]; 6-11 (pH 6.0: about 60% of maximal activity, pH 11.0: about 60% of maximal activity) [Zhao 2018]
Temperature optimum in Paenibacillus polymyxa: 40 °C [Yuan 2019]; 50 °C [Zhao 2018]
Temperature range in Paenibacillus polymyxa: 20-80 °C (20°C: about 60% of maximal activity, 80°C: about 30% of maximal activity) [Yuan 2019]; 20-70 °C (20°C: about 70% of maximal activity, 70°C: about 60% of maximal activity) [Zhao 2018]
pI in Paenibacillus polymyxa: 9.41 (calculated from sequence) [Zhao 2018]
pH stability in Paenibacillus polymyxa: 5-11 (24 h, residual activity remains greater than 75%) [Yuan 2019]; 3 (24 h, 4°C, complete loss of activity) [Zhao 2018]; 4 (24 h, 4°C, about 75% loss of activity) [Zhao 2018]; 5 (24 h, 4°C, about 45% loss of activity) [Zhao 2018]; 6 (24 h, 4°C, about 25% loss of activity) [Zhao 2018]; 7 (24 h, 4°C, about 10% loss of activity) [Zhao 2018]; 8-9 (24 h, no loss of activity) [Zhao 2018]; 10 (24 h, 4°C, about 30% loss of activity) [Zhao 2018]; 11 (24 h, 4°C, about 45% loss of activity) [Zhao 2018]
Thermal stability in Paenibacillus polymyxa: 30 °C (60 min, stable) [Yuan 2019]; 40 °C (60 min, about 45% loss of activity) [Yuan 2019]; 50 °C (60 min, about 55% loss of activity) [Yuan 2019]; 60 °C (30 min, about 85% loss of activity) [Yuan 2019]; 20-40 °C (1 h, no loss of activity) [Zhao 2018]; 50 °C (1 h, about 30% loss of activity) [Zhao 2018]; 60 °C (1 h, about 70% loss of activity) [Zhao 2018]; 70 °C (1 h, about 80% loss of activity) [Zhao 2018]; 80 °C (1 h, about 85% loss of activity) [Zhao 2018]
Cloning in Paenibacillus polymyxa: expression in Escherichia coli [Yuan 2019]; expression in Escherichia coli BL21 (DE3) [Zhao 2018]
Purification in Paenibacillus polymyxa: single step using Ni2+-NTA affnity chromatography [Yuan 2019]
Application in Paenibacillus polymyxa: industry (pectate lyases play an important role in pectin degradation, and therefore are highly useful in the food and textile industries) [Yuan 2019]; pharmacology (the enzyme has potential in the preparation of pharmacologically active pectin products) [Yuan 2019]; textile industry (significant weight loss of ramie fibers treated with PpPel10a indicates the potential of this enzyme for application in ramie degumming) [Zhao 2018]
Names used in Paenibacillus polymyxa: PL9 pectate lyase [Yuan 2019]; pppel9a [Yuan 2019]; PpPel10a [Zhao 2018]

Protein in Pectobacterium carotovorum: pectate lyase I and pectate lyase II; formerly Erwinia aroideae [Sugiura 1984]; 3 isoenzymes; subsp. carotovora; subsp. atroseptica, 3 isoenzymes [Ried 1986]; studied in [Lei 1987, Yoshida 1991]; isoenzyme PL I and PL II [McMillan 1992]; subsp. carotovora; pectate lyase B [Heikinheimo 1995]; IFO3830 [Ding 2001]; Q04086 [Yadav 2009]; subsp. carotovorum [Ni 2010]
Substrates and products in Pectobacterium carotovorum: pectin -> ? (unlike other isoenzymes, pectate lyase requires partially methyl esterified pectin as substrate) [Heikinheimo 1995]
Metals and ions in Pectobacterium carotovorum: Ca2+ (0.5 mM, 7fold activation of pectate lyase I, 4fold activation of pectate lyase II) [Sugiura 1984]; Ca2+ required [Yoshida 1991]; Ca2+ optimal concentration: 0.2 mM [Yoshida 1991]; Ca2+ (required) [Heikinheimo 1995]
Inhibitors (-) in Pectobacterium carotovorum: Cd2+ [Sugiura 1984]; Cu2+ [Sugiura 1984]; Mg2+ [Sugiura 1984]; Mn2+ [Sugiura 1984]; Ni2+ [Sugiura 1984]; Zn2+ [Sugiura 1984]
Function in Pectobacterium carotovorum: the organism is the soft rot pathogen of calla lily growing around Kunming, soft rot is a major disease of calla lily, Zantedeschia spp., and other important crops worldwide. The pectate lyase contributes to the disease by tuber maceration cleaving structural pectic polymers, overview [Ni 2010]
Localisation in Pectobacterium carotovorum: extracellular [Ried 1986, McMillan 1992]
Source tissue in Pectobacterium carotovorum: culture medium [Ried 1986]; highest enzyme expression at 28°C culture temperature [Ni 2010]
Post-translational modification in Pectobacterium carotovorum: side-chain modification (neutral sugar content : 2.5% for pectate lyase I and 4.8% for pectate lyase II) [Sugiura 1984]
Subunits in Pectobacterium carotovorum: x * 44000, SDS-PAGE [Lei 1987]; x * 38000, calculation from DNA sequence of the processed protein [Lei 1987]; x * 39500, SDS-PAGE [Yoshida 1991]; x * 39000, isoenzyme PL I and PL II, SDS-PAGE [McMillan 1992]; x * 37482, pectate lyase B, calculation from nucleotide sequence [Heikinheimo 1995]
Molecular weight in Pectobacterium carotovorum: 38000 Da (x * 38000, calculation from DNA sequence of the processed protein) [Lei 1987]; 44000 Da (x * 44000, SDS-PAGE) [Lei 1987]; 39500 x * 39500, SDS-PAGE [Yoshida 1991]; 39000 Da (x * 39000, isoenzyme PL I and PL II, SDS-PAGE) [McMillan 1992]; 37482 Da (x * 37482, pectate lyase B, calculation from nucleotide sequence) [Heikinheimo 1995]
pH optimum in Pectobacterium carotovorum: 10 (pectate lyase I and pectate lyase II) [Sugiura 1984]; 8.3 [Lei 1987]; 9.5 (pectate lyase B) [Heikinheimo 1995]; 7 (assay at) [Ni 2010]
pH range in Pectobacterium carotovorum: 6.3-7.3 (assay range) [Ni 2010]
Temperature optimum in Pectobacterium carotovorum: 50 °C (pectate lyase I) [Sugiura 1984]; 60 °C (pectate lyase II) [Sugiura 1984]; 60 65 [Yoshida 1991]; 25 °C (assay at) [Ni 2010]
Temperature range in Pectobacterium carotovorum: 30-65 °C (30°C: about 45% of maximal activity, 65°C: about 40% of maximal activity, pectate lyase I) [Sugiura 1984]; 40-70 °C (40°C: about 40% of maximal activity, 70°C: about 30% of maximal activity) [Sugiura 1984]; 22-32 °C (assay range) [Ni 2010]
Cloning in Pectobacterium carotovorum: expression in Escherichia coli [Lei 1987]; pectate lyase B [Heikinheimo 1995]
Purification in Pectobacterium carotovorum: pectate lyase I and pectate lyase II [Sugiura 1984]; recombinant enzyme [Lei 1987]; pectate lyase III [Yoshida 1991]; isoenzyme PL I and PL II [McMillan 1992]
Application in Pectobacterium carotovorum: biotechnology (optimization of fermentation conditions) [Ding 2001]
Names used in Pectobacterium carotovorum: PATE [Ding 2001]; poly-galacturonic acid trans-eliminase [Ding 2001]
Organism in Pectobacterium carotovorum: pectate lyase III [Yoshida 1991]
pH Optimum in Pectobacterium carotovorum: 10 [Yoshida 1991]

Protein in Xanthomonas campestris: studied in [Nasuno 1967, Yuan 2012a]; pelB (Q8P6Z9), pel (Q8PCR8) [Xiao 2008]
Substrates and products in Xanthomonas campestris: pentagalacturonic acid -> saturated digalacturonic acid + unsaturated trigalacturonic acid + saturated trigalacturonic acid + unsaturated digalacturonic acid (product: preferentially split into saturated digalacturonic acid + unsaturated trigalacturonic acid or into saturated trigalacturonic acid + unsaturated digalacturonic acid - at a lower rate it is also split into monogalacturonic acid and unsaturated tetragalacturonic acid) [Nasuno 1967]; polygalacturonic acid -> unsaturated oligogalacturonate (product: end products at 46% saturation: unsaturated digalacturonic acids, unsaturated trigalacturonic acids, saturated monogalacturonic acid + saturated digalacturonic acid + saturated trigalacturonic acid) [Nasuno 1967]; citrus pectin -> ? [Xiao 2008]; polygalacturonic acid -> ? (enzyme is found to be active on both polygalacturonic acid and citrus pectin as substrates, although it appears to prefer polygalacturonic acid) [Xiao 2008]; polygalacturonic acid -> ? (enzyme shows over ten times higher catalytic efficiency towards polygalacturonic acid than towards citrus pectin) [Xiao 2008]; citrus pectin P9311 -> ? [Yuan 2012a]; citrus pectin P9436 -> ? [Yuan 2012a]; citrus pectin P9561 -> ? [Yuan 2012a]; the enzyme activity against polygalacturonic acid as 100%, r-PL D exhibits 91.7%, 47.3%, and 6.5% of the activity when pectin is methyl-esterified 34%, 70%, and 85%, respectively [Yuan 2012a]; polygalacturonic acid -> ? [Yuan 2012a]
Metals and ions in Xanthomonas campestris: Ca2+ (up to 1 mM, stimulation) [Nasuno 1967]; Ca2+ (Ca2+-dependent activity) [Xiao 2008]; Ca2+ (required, best at 0.05 mM) [Yuan 2012a]; Co2+ (1.4fold at 1 mM) [Yuan 2012a]; Mn2+ (1.7fold at 1 mM) [Yuan 2012a]
Inhibitors (-) in Xanthomonas campestris: Ba2+ [Nasuno 1967]; Cr3+ (at 1 mM) [Yuan 2012a]; Cu2+ (at 1 mM) [Yuan 2012a]; EDTA (at 1 mM) [Yuan 2012a]; Ni2+ (at 1 mM) [Yuan 2012a]; SDS (at 1 mM) [Yuan 2012a]
Specific activity in Xanthomonas campestris: 0.32 µmol/min/mg [Xiao 2008]; 0.66 µmol/min/mg [Xiao 2008]
Function in Xanthomonas campestris: evolution (the enzyme belongs to family PF09492) [Yuan 2012a]; the enzyme from Xanthomonas campestris ACCC 10048 is a low-temperature-active alkaline pectate lyase [Yuan 2012a]
Subunits in Xanthomonas campestris: x * 38000, recombinant His-tagged enzyme, SDS-PAGE [Yuan 2012a]
Molecular weight in Xanthomonas campestris: 35200 Da (mature protein, predicted from cDNA) [Xiao 2008]; 37700 Da (mature protein, predicted from cDNA) [Xiao 2008]; 38000 Da (x * 38000, recombinant His-tagged enzyme, SDS-PAGE) [Yuan 2012a]
pH optimum in Xanthomonas campestris: 9.5 [Nasuno 1967]; 8.5 [Xiao 2008]; 9 (recombinant His-tagged enzyme) [Yuan 2012a]
pH range in Xanthomonas campestris: 8-10 (pH 8: about 35% of maximal activity, pH 10: about 25% of maximal activity) [Nasuno 1967]; 3-12 (over 45% of maximal activity within this range) [Yuan 2012a]
Temperature optimum in Xanthomonas campestris: 25-30 °C (at pH 9.5) [Nasuno 1967]; 45 °C (at pH 8.5) [Nasuno 1967]; 30 °C [Xiao 2008]; 50 °C [Xiao 2008]; 50 °C (assay at) [Xiao 2008]; 30 °C (recombinant His-tagged enzyme) [Yuan 2012a]
Temperature range in Xanthomonas campestris: 30-55 °C (about 45% of maximal activity at 30°C and at 55°C) [Nasuno 1967]; 30-50 °C [Xiao 2008]; 40-50 °C [Xiao 2008]; 30 °C (a low-temperature-active alkaline pectate lyase, 35% of maximal activity at 0°C, maximal activity at 30°C) [Yuan 2012a]
pH stability in Xanthomonas campestris: 6-9.5 (stable) [Nasuno 1967]; 4-12 (enzymes are stable for 24 h at pH 4-12) [Xiao 2008]
Storage in Xanthomonas campestris: -20°C, stable for a few weeks [Nasuno 1967]
Cloning in Xanthomonas campestris: DNA and amino acid sequence determination and analysis, recombinant expression of His-tagged enzyme in Escherichia coli strain BL21(DE3), subcloning in Escherichia coli strain JM109 [Yuan 2012a]
Purification in Xanthomonas campestris: recombinant His-tagged enzyme from Escherichia coli strain BL21(DE3) by nickel affinity chrmatography to homogeneity [Yuan 2012a]
Names used in Xanthomonas campestris: pectate lyase [Xiao 2008]; XcPL NP_636037 [Xiao 2008]; XcPL NP_638163 [Xiao 2008]; alkaline pectate lyase [Yuan 2012a]; PL D [Yuan 2012a]

Protein in Bacillus licheniformis: studied in [Payasi 2009]; A0A1B1LZ58 [Zhou 2017b]
Substrates and products in Bacillus licheniformis: pectin -> ? [Payasi 2009]; polygalacturonate -> unsaturated trigalacturonate + unsaturated oligogalacturonates (pectate lyase cleaves the alpha-1,4 glycosidic bonds of polygalacturonate via a beta-elimination reaction; product: major product) [Payasi 2009]; apple pectin -> unsaturated digalacturonic acid + unsaturated trigalacturonic acid [Zhou 2017b]; citrus pectin -> unsaturated digalacturonic acid + unsaturated trigalacturonic acid [Zhou 2017b]; methylated pectin -> ? [Zhou 2017b]; no substrates: carboxymethylcellulose, xylan, glucan, and locust bean gum [Zhou 2017b]; polygalacturonate -> unsaturated digalacturonic acid + unsaturated trigalacturonic acid [Zhou 2017b]
Metals and ions in Bacillus licheniformis: Ca2+ (optimum Ca2+ concentration at 0.6 mM) [Payasi 2009]; Ca2+ (presence of Ca2+ enhances PelA stability in NaOH-glycine buffer, pH 9. About 60% activity is retained under incubation at 65°C with 0.3 mM CaCl2) [Zhou 2017b]; Co2+ (5 mM, 138% of initial activity) [Zhou 2017b]; Cu2+ (5 mM, 122% of initial activity) [Zhou 2017b]; Mg2+ (5 mM, 133% of initial activity) [Zhou 2017b]; Mn2+ (5 mM, 116% of initial activity) [Zhou 2017b]; Ni2+ (5 mM, 120% of initial activity) [Zhou 2017b]; Zn2+ (5 mM, 145% of initial activity) [Zhou 2017b]
Inhibitors (-) in Bacillus licheniformis: EDTA (5 mM, no residual activity) [Zhou 2017b]; Fe2+ (5 mM, 46% of initial activity) [Zhou 2017b]; Fe3+ (5 mM, 36% of initial activity) [Zhou 2017b]; Hg2+ (5 mM, 40% of initial activity) [Zhou 2017b]; SDS (0.1%, 3% of initial activity) [Zhou 2017b]
KM in Bacillus licheniformis: for Polygalacturonate (Km value 0.38 mg/ml, pH 10.5, 70°C) [Zhou 2017b]; for apple pectin (Km value 0.42 mg/ml, pH 10.5, 70°C) [Zhou 2017b]; for citrus pectin (Km value 0.45 mg/ml, pH 10.5, 70°C) [Zhou 2017b]
kcat in Bacillus licheniformis: 142.3 s-1 for citrus pectin (pH 10.5, 70°C) [Zhou 2017b]; 166.5 s-1 for apple pectin (pH 10.5, 70°C) [Zhou 2017b]; 193.8 s-1 for Polygalacturonate (pH 10.5, 70°C) [Zhou 2017b]
kcat/KM in Bacillus licheniformis: for citrus pectin (kcat/Km value 316 ml/mg/s, pH 10.5, 70°C) [Zhou 2017b]; for apple pectin (kcat/Km value 396 ml/mg/s, pH 10.5, 70°C) [Zhou 2017b]; for Polygalacturonate (kcat/Km value 510 ml/mg/s, pH 10.5, 70°C) [Zhou 2017b]
Specific activity in Bacillus licheniformis: 153 µmol/min/mg (substrate pectin, 55-70% methylated, pH 10.5, 70°C) [Zhou 2017b]; 157 µmol/min/mg (substrate pectin, 20-34% methylated, pH 10.5, 70°C) [Zhou 2017b]; 211 µmol/min/mg (substrate citrus pectin, pH 10.5, 70°C) [Zhou 2017b]; 232 µmol/min/mg (substrate apple pectin, pH 10.5, 70°C) [Zhou 2017b]; 320 µmol/min/mg (substrate polygalacturonate, pH 10.5, 70°C) [Zhou 2017b]
Molecular weight in Bacillus licheniformis: 33400 Da (SDS-PAGE) [Payasi 2009]
pH optimum in Bacillus licheniformis: 8.5 [Payasi 2009]; 10 (glycine-NaOH buffer) [Zhou 2017b]; 11 (KCl-NaOH buffer) [Zhou 2017b]
Temperature optimum in Bacillus licheniformis: 65 °C [Payasi 2009]; 70 °C [Zhou 2017b]
pH stability in Bacillus licheniformis: 6-11 (4 h, 30°C, more than 80% resdidual activity) [Zhou 2017b]
Thermal stability in Bacillus licheniformis: 55-70 °C (more than 80% of the original enzyme activity is retained in Tris-HCl buffers with pH 7 and 8, after incubation for 30 min) [Zhou 2017b]
Cloning in Bacillus licheniformis: expressed in Escherichia coli [Payasi 2009]; expression in Escherichia coli [Zhou 2017b]
Purification in Bacillus licheniformis: Ni-NTA column chromatography [Payasi 2009]
Application in Bacillus licheniformis: degradation (significant ramie (Boehmeria nivea) fiber weight loss (21.5%) is obtained following enzyme treatment and combined enzyme-chemical treatment (29.3%). The productivity may reach 48.3 U ml/h under high-cell-density cultivation for 30 h in 1l fed-batch fermenter, using Escherichia coli as host) [Zhou 2017b]
Names used in Bacillus licheniformis: PelA [Payasi 2009, Zhou 2017b]

References:
[Sugiura 1984] Sugiura, J.; Yasuda, M.; Kamimiya, S.; Izaki, K.; Takahashi, H. Purification and properties of two pectate lyases produced by Erwinia carotovora (1984), J. Gen. Appl. Microbiol., 30, 167-175.
[Ried 1986] Ried, J.L.; Collmer, A. Comparison of pectic enzymes produced by Erwinia chrysanthemi, Erwinia carotovora subsp. carotovora, and Erwinia carotovora subsp. atroseptica (1986), Appl. Environ. Microbiol., 52, 305-310.
[Lei 1987] Lei, S.P.; Lin, H.C.; Wang, S.S.; Callaway, J.; Wilcox, G. Characterization of the Erwinia carotovora pelB gene and its product pectate lyase (1987), J. Bacteriol., 169, 4379-4383.
[Nagel 1961] Nagel, C.W.; Vaughn, R.H. The degradation of oligogalacturonides by the polygalacturonase of Bacillus polymyxa (1961), Arch. Biochem. Biophys., 94, 328-332.
[Nasuno 1967] Nasuno, S.; Starr, M.P. Polygalacturonic acid trans-eliminase of Xanthomonas campestris (1967), Biochem. J., 104, 178-185.
[Yoshida 1991] Yoshida, A.; Ito, K.; Kamio, Y.; Izaki, K. Purification and properties of pectate lyase III of Erwinia carotovora Er (1991), Agric. Biol. Chem., 55, 601-602.
[McMillan 1992] McMillan, G.P.; Johnston, D.J.; Perombelon, M.C.M. Purification to homogeneity of extracellular polygalacturonase and isoenzymes of pectate lyase of Erwinia carotovora subsp. atroseptica by column chromatography (1992), J. Appl. Bacteriol., 73, 83-86.
[Heikinheimo 1995] Heikinheimo, R.; Flego, D.; Pirhonen, M.; Karlsson, M.B.; Eriksson, A.; Maee, A.; Koiv, V.; Palva, E.P. Characterization of a novel pectate lyase from Erwinia carotovora subsp. carotovora (1995), Mol. Plant Microbe Interact., 8, 207-217.
[Ding 2001] Ding, F.; Noritomi, H.; Nagahama, K. Optimization of fermentation conditions for preparation of polygalacturonic acid transeliminase by Erwinia carotovora IFO3830 (2001), Biotechnol. Prog., 17, 311-317.
[Klu-Santner 2006] Klu-Santner, B.G.; Schnitzhofer, W.; et.al. Purification and characterization of a new bioscouring pectate lyase from Bacillus pumilus BK2 (2006), J. Biotechnol., 121, 390-401.
[Xiao 2008] Xiao, Z.; Boyd, J.; Grosse, S.; Beauchemin, M.; Coupe, E.; Lau, P.C. Mining Xanthomonas and Streptomyces genomes for new pectinase-encoding sequences and their heterologous expression in Escherichia coli (2008), Appl. Microbiol. Biotechnol., 78, 973-981.
[Basu 2008] Basu, S.; Ghosh, A.; Bera, A.; Saha, M.N.; Chattopadhyay, D.; Chakrabarti, K. Thermodynamic characterization of a highly thermoactive extracellular pectate lyase from a new isolate Bacillus pumilus DKS1 (2008), Biores. Technol., 99, 8088-8094.
[Basu 2009a] Basu, S.; Saha, M.N.; Chattopadhyay, D.; Chakrabarti, K. Large-scale degumming of ramie fibre using a newly isolated Bacillus pumilus DKS1 with high pectate lyase activity (2009), J. Ind. Microbiol. Biotechnol., 36, 239-245.
[Yadav 2009] Yadav, P.K.; Singh, V.K.; Yadav, S.; Yadav, K.D.; Yadav, D. In silico analysis of pectin lyase and pectinase sequences (2009), Biochemistry, 74, 1049-1055.
[Basu 2009b] Basu, S.; Saha, M.N.; Chattopadhyay, D.; Chakrabarti, K. Degumming and characterization of ramie fibre using pectate lyase from immobilized Bacillus pumilus DKS1 (2009), Lett. Appl. Microbiol., 48, 593-597.
[Payasi 2009] Payasi, A.; Sanwal, R.; Sanwal, G. Microbial pectate lyases: Characterization and enzymological properties (2009), World J. Microbiol. Biotechnol., 25, 1-14.
[Ouattara 2010] Ouattara, H.G.; Reverchon, S.; Niamke, S.L.; Nasser, W. Biochemical properties of pectate lyases produced by three different Bacillus strains isolated from fermenting cocoa beans and characterization of their cloned genes (2010), Appl. Environ. Microbiol., 76, 5214-5220.
[Basu 2011] Basu, S.; Roy, A.; Ghosh, A.; Bera, A.; Chattopadhyay, D.; Chakrabarti, K. Arg235 is an essential catalytic residue of Bacillus pumilus DKS1 pectate lyase to degum ramie fibre (2011), Biodegradation, 22, 153-161.
[Ouattara 2011] Ouattara, H.G.; Reverchon, S.; Niamke, S.L.; Nasser, W. Molecular identification and pectate lyase production by Bacillus strains involved in cocoa fermentation (2011), Food Microbiol., 28, 1-8.
[Ni 2010] Ni, L.; Guo, L.; Custers, J.; Zhang, L. Characterization of calla lily soft rot caused by Pectobacterium carotovorum subsp. carotovorum ZT0505: bacterial growth and pectate lyase activity under different conditions (2010), J. Plant Pathol., 92, 421-428.
[Yuan 2012a] Yuan, P.; Meng, K.; Wang, Y.; Luo, H.; Shi, P.; Huang, H.; Tu, T.; Yang, P.; Yao, B. A low-temperature-active alkaline pectate lyase from Xanthomonas campestris ACCC 10048 with high activity over a wide pH range (2012), Appl. Biochem. Biotechnol., 168, 1489-1500.
[Liang 2015] Liang, C.; Gui, X.; Zhou, C.; Xue, Y.; Ma, Y.; Tang, S.Y. Improving the thermoactivity and thermostability of pectate lyase from Bacillus pumilus for ramie degumming (2015), Appl. Microbiol. Biotechnol., 99, 2673-2682 .
[Zhou 2017b] Zhou, C.; Xue, Y.; Ma, Y. Characterization and overproduction of a thermo-alkaline pectate lyase from alkaliphilic Bacillus licheniformis with potential in ramie degumming (2017), Process Biochem., 54, 49-58 .
[Yuan 2019] Yuan, Y.; Zhang, X.Y.; Zhao, Y.; Zhang, H.; Zhou, Y.F.; Gao, J. A novel PL9 pectate lyase from Paenibacillus polymyxa KF-1 Cloning, expression, and its application in pectin degradation (2019), Int. J. Mol. Sci., 20, 3060.
[Zhao 2018] Zhao, Y.; Yuan, Y.; Zhang, X.; Li, Y.; Li, Q.; Zhou, Y.; Gao, J. Screening of a novel polysaccharide lyase family 10 pectate lyase from Paenibacillus polymyxa KF-1 cloning, expression and characterization (2018), Molecules, 23, 2774.